Bixin (cpd05489) in ModelSEED biochemistry

formula C25H29O4, charge -1, mass 393.0; SMILES COC(=O)/C=C/C(C)=C/C=C/C(C)=C/C=C/C=C(C)/C=C/C=C(C)/C=C/C(=O)[O-]; InChIKey RAFGELQLHMBRHD-IFNPSABLSA-M

Synonyms: Methyl (9-cis)-hydrogen-6,6'-diapo-psi,psi-carotenedioate

KEGG C08582; MetaCyc CPD-7972

Formed in:
- S-Adenosyl-L-methionine + Norbixin <=> S-Adenosyl-homocysteine + Bixin (rxn24716, EC 2.1.1.-)
Consumed in:
- S-Adenosyl-L-methionine + Bixin <=> S-Adenosyl-homocysteine + bixin dimethyl ester (rxn24717, EC 2.1.1.-)